MNXR103342: Pullulane hydrolysis by alpha-1,6 pullulanase and ?

Reaction: 400 alpha-maltotriose = Pullulan (n=1200 repeat units, alpha-1,4 and alph-1,6 bounds) + 399 H2O
Not balanced or not checked.

The same reaction in each source database:
- BiGG PULLe (Pullulane hydrolysis by alpha-1,6 pullulanase and ?): 400 Maltotriose C18H32O16 = 399 H2O H2O + Pullulan (n=1200 repeat units, alpha-1,4 and alph-1,6 bounds)
